Caption: [U-13C]Glutamate (GLU) may be completely metabolized to CO2 via the “pyruvate recycling pathway”. Initially [U-13C]glutamate is converted to α-ketoglutarate (α-KG) catalyzed mainly by glutamate dehydrogenase (GDH). Via the tricarboxylic acid (TCA) cycle [U-13C]malate (MAL)/oxaloacetate (OAA) is formed. [U-13C]Malate may be oxidatively decarboxylated to [U-13C]pyruvate (PYR) catalyzed by malic enzyme (ME). Alternatively, [U-13C]oxaloacetate may be metabolized to pyruvate via [U-13C]phosphoenolpyruvate catalyzed by the concerted action of phosphoenolpyruvate carboxykinase (PEPCK) and pyruvate kinase (PK). The carbons originating from glutamate can subsequently re-enter the TCA cycle by oxidative decarboxylation of [U-13C]pyruvate to [1,2-13C]acetyl CoA catalyzed by pyruvate dehydrogenase (PDH). Unlabeled oxaloacetate may condense with [1,2-13C]acetyl CoA forming [1,2-13C]citrate (CIT). From metabolism in the TCA cycle [4,5-13C] α-ketoglutarate is formed and consequently [4,5-13C]glutamate due to the activity of aspartate aminotransferase (AAT). The symmetric succinate molecule causes scrambling of labeling and therefore both [1,2-13C] and [3,4-13C] oxaloacetate are formed. Oxaloacetate is in equilibrium with [1,2-13C] and [3,4-13C]aspartate due to the activity of aspartate aminotransferase. Alternative to oxidative decarboxylation of pyruvate, [U-13C]pyruvate may be converted to [U-13C]lactate (LAC) catalyzed by lactate dehydrogenase (LDH).
Paper: Glutamate Metabolism in the Brain Focusing on Astrocytes. Arne Schousboe, et al. Adv Neurobiol. ;11:13-30. PMC4667713, Figure 4
Pathway figure: [U-13C]Glutamate (GLU) may be completely metabolized to CO2 via the “pyruvate recycling pathway”
